One subsystem of iYL1228, a genome-scale metabolic model of Klebsiella pneumoniae subsp. pneumoniae MGH 78578: 218 reactions and 21 genes (part 1 of 2).

- Acetol cytosol + H+ + NADH -> (R)-Propane-1,2-diol + NAD+ in the cytosol. Aldose reductase (acetol), encoded by gldA [KPN_04241].
- Sn-Glycero-3-phosphocholine + H2O -> Choline C5H14NO + Glycerol 3-phosphate + H+ in the cytosol. Glycerophosphodiester phosphodiesterase (Glycerophosphocholine) (EC 3.1.4.46, 3.1.4.2), encoded by ugpQ [KPN_03809].
- Dodecanoyl-ACP (n-C12:0ACP) + Glycerol 3-phosphate -> 1-dodecanoyl-sn-glycerol 3-phosphate + Acyl carrier protein in the cytosol. Glycerol-3-phosphate acyltransferase (C12:0) (EC 2.3.1.15), encoded by plsB [KPN_04429].
- 1-dodecanoyl-sn-glycerol 3-phosphate + Dodecanoyl-ACP (n-C12:0ACP) -> Acyl carrier protein + 1,2-didodecanoyl-sn-glycerol 3-phosphate in the cytosol. 1-tetradecanoyl-sn-glycerol 3-phosphate O-acyltransferase (n-C12:0) (EC 2.3.1.51), encoded by plsC [KPN_03436].
- CTP C9H12N3O14P3 + H+ + 1,2-didodecanoyl-sn-glycerol 3-phosphate -> CDP-1,2-didodecanoylglycerol + Diphosphate in the cytosol. CDP-diacylglycerol synthetase (n-C12:0) (EC 2.7.7.41), encoded by cdsA [KPN_00188].
- CDP-1,2-didodecanoylglycerol + H2O -> CMP C9H12N3O8P + 2 H+ + 1,2-didodecanoyl-sn-glycerol 3-phosphate in the cytosol. CDP-Diacylglycerol pyrophostatase (n-C12:0) (EC 3.6.1.26), encoded by cdh [KPN_04007].
- H2O + 1,2-didodecanoyl-sn-glycerol 3-phosphate -> 1,2-Diacyl-sn-glycerol (didodecanoyl, n-C12:0) + Phosphate in the cytosol. Phosphatidate phosphatase (n-C12:0), encoded by pgpB [KPN_01274].
- 1,2-Diacyl-sn-glycerol (didodecanoyl, n-C12:0) + ATP C10H12N5O13P3 -> ADP C10H12N5O10P2 + H+ + 1,2-didodecanoyl-sn-glycerol 3-phosphate in the cytosol. Diacylglycerol kinase (n-C12:0), encoded by dgkA [KPN_04430].
- CDP-1,2-didodecanoylglycerol + Glycerol 3-phosphate -> CMP C9H12N3O8P + H+ + Phosphatidylglycerophosphate (didodecanoyl, n-C12:0) in the cytosol. Phosphatidylglycerol synthase (n-C12:0) (EC 2.7.8.5), encoded by pgsA [KPN_02410].
- H2O + Phosphatidylglycerophosphate (didodecanoyl, n-C12:0) -> Phosphatidylglycerol (didodecanoyl, n-C12:0) + Phosphate in the cytosol. Phosphatidylglycerol phosphate phosphatase (n-C14:0) (EC 3.1.3.27), encoded by pgpA [KPN_00370] or pgpB [KPN_01274].
- 2-Acyl-sn-glycero-3-phosphoethanolamine (n-C12:0) + Phosphatidylglycerol (didodecanoyl, n-C12:0) -> Acyl phosphatidylglycerol (n-C12:0) + Sn-Glycero-3-phosphoethanolamine in the cytosol. Lysophospholipase L2 (acyltransferase, 2-acyl-glycerophosphoethanolamine, n-C12:0), encoded by pldB [KPN_04321].
- Sn-Glycero-3-phosphoethanolamine + H2O -> Ethanolamine + Glycerol 3-phosphate + H+ in the cytosol. Glycerophosphodiester phosphodiesterase (Glycerophosphoethanolamine) (EC 3.1.4.46, 3.1.4.2), encoded by ugpQ [KPN_03809].
- Glycerol 3-phosphate + Myristoyl-ACP (n-C14:0ACP) -> 1-tetradecanoyl-sn-glycerol 3-phosphate + Acyl carrier protein in the cytosol. Glycerol-3-phosphate acyltransferase (C14:0) (EC 2.3.1.15), encoded by plsB [KPN_04429].
- 1-tetradecanoyl-sn-glycerol 3-phosphate + Myristoyl-ACP (n-C14:0ACP) -> Acyl carrier protein + 1,2-ditetradecanoyl-sn-glycerol 3-phosphate in the cytosol. 1-tetradecanoyl-sn-glycerol 3-phosphate O-acyltransferase (n-C14:0) (EC 2.3.1.51), encoded by plsC [KPN_03436].
- CTP C9H12N3O14P3 + H+ + 1,2-ditetradecanoyl-sn-glycerol 3-phosphate -> CDP-1,2-ditetradecanoylglycerol + Diphosphate in the cytosol. CDP-diacylglycerol synthetase (n-C14:0) (EC 2.7.7.41), encoded by cdsA [KPN_00188].
- CDP-1,2-ditetradecanoylglycerol + H2O -> CMP C9H12N3O8P + 2 H+ + 1,2-ditetradecanoyl-sn-glycerol 3-phosphate in the cytosol. CDP-Diacylglycerol pyrophostatase (n-C14:0) (EC 3.6.1.26), encoded by cdh [KPN_04007].
- H2O + 1,2-ditetradecanoyl-sn-glycerol 3-phosphate -> 1,2-Diacyl-sn-glycerol (ditetradecanoyl, n-C14:0) + Phosphate in the cytosol. Phosphatidate phosphatase (n-C14:0), encoded by pgpB [KPN_01274].
- 1,2-Diacyl-sn-glycerol (ditetradecanoyl, n-C14:0) + ATP C10H12N5O13P3 -> ADP C10H12N5O10P2 + H+ + 1,2-ditetradecanoyl-sn-glycerol 3-phosphate in the cytosol. Diacylglycerol kinase (n-C14:0), encoded by dgkA [KPN_04430].
- CDP-1,2-ditetradecanoylglycerol + Glycerol 3-phosphate -> CMP C9H12N3O8P + H+ + Phosphatidylglycerophosphate (ditetradecanoyl, n-C14:0) in the cytosol. Phosphatidylglycerol synthase (n-C14:0), encoded by pgsA [KPN_02410].
- H2O + Phosphatidylglycerophosphate (ditetradecanoyl, n-C14:0) -> Phosphatidylglycerol (ditetradecanoyl, n-C14:0) + Phosphate in the cytosol. Phosphatidylglycerol phosphate phosphatase (n-C14:0), encoded by pgpA [KPN_00370] or pgpB [KPN_01274].
- 2-Acyl-sn-glycero-3-phosphoethanolamine (n-C14:0) + Phosphatidylglycerol (ditetradecanoyl, n-C14:0) -> Acyl phosphatidylglycerol (n-C14:0) + Sn-Glycero-3-phosphoethanolamine in the cytosol. Lysophospholipase L2 (acyltransferase, 2-acyl-glycerophosphoethanolamine, n-C14:0), encoded by pldB [KPN_04321].
- 2-Acyl-sn-glycero-3-phosphoglycerol (n-C14:0) + Phosphatidylglycerol (ditetradecanoyl, n-C14:0) -> Acyl phosphatidylglycerol (n-C14:0) + Glycerophosphoglycerol in the cytosol. Lysophospholipase L2 (acyltransferase, 2-acyl-glycerophosphoglycerol, n-C14:0), encoded by pldB [KPN_04321].
- Glycerophosphoglycerol + H2O -> Glycerol 3-phosphate + Glycerol + H+ in the cytosol. Glycerophosphodiester phosphodiesterase (Glycerophosphoglycerol) (EC 3.1.4.46), encoded by ugpQ [KPN_03809].
- Glycerol 3-phosphate + Cis-tetradec-7-enoyl-[acyl-carrier protein] (n-C14:1) -> 1-tetradec-7-enoyl-sn-glycerol 3-phosphate + Acyl carrier protein in the cytosol. Glycerol-3-phosphate acyltransferase (C14:1) (EC 2.3.1.15), encoded by plsB [KPN_04429].
- 1-tetradec-7-enoyl-sn-glycerol 3-phosphate + Cis-tetradec-7-enoyl-[acyl-carrier protein] (n-C14:1) -> Acyl carrier protein + 1,2-ditetradec-7-enoyl-sn-glycerol 3-phosphate in the cytosol. 1-tetradec-7-enoyl-sn-glycerol 3-phosphate O-acyltransferase (n-C14:1) (EC 2.3.1.51), encoded by plsC [KPN_03436].
- CTP C9H12N3O14P3 + H+ + 1,2-ditetradec-7-enoyl-sn-glycerol 3-phosphate -> CDP-1,2-ditetradec-7-enoylglycerol + Diphosphate in the cytosol. CDP-diacylglycerol synthetase (n-C14:1) (EC 2.7.7.41), encoded by cdsA [KPN_00188].
- CDP-1,2-ditetradec-7-enoylglycerol + H2O -> CMP C9H12N3O8P + 2 H+ + 1,2-ditetradec-7-enoyl-sn-glycerol 3-phosphate in the cytosol. CDP-Diacylglycerol pyrophostatase (n-C14:1) (EC 3.6.1.26), encoded by cdh [KPN_04007].
- H2O + 1,2-ditetradec-7-enoyl-sn-glycerol 3-phosphate -> 1,2-Diacyl-sn-glycerol (ditetradec-7-enoyl, n-C14:1) + Phosphate in the cytosol. Phosphatidate phosphatase (n-C14:1), encoded by pgpB [KPN_01274].
- 1,2-Diacyl-sn-glycerol (ditetradec-7-enoyl, n-C14:1) + ATP C10H12N5O13P3 -> ADP C10H12N5O10P2 + H+ + 1,2-ditetradec-7-enoyl-sn-glycerol 3-phosphate in the cytosol. Diacylglycerol kinase (n-C14:1), encoded by dgkA [KPN_04430].
- CDP-1,2-ditetradec-7-enoylglycerol + Glycerol 3-phosphate -> CMP C9H12N3O8P + H+ + Phosphatidylglycerophosphate (ditetradec-7-enoyl, n-C14:1) in the cytosol. Phosphatidylglycerol synthase (n-C14:1), encoded by pgsA [KPN_02410].
- H2O + Phosphatidylglycerophosphate (ditetradec-7-enoyl, n-C14:1) -> Phosphatidylglycerol (ditetradec-7-enoyl, n-C14:1) + Phosphate in the cytosol. Phosphatidylglycerol phosphate phosphatase (n-C14:1), encoded by pgpA [KPN_00370] or pgpB [KPN_01274].
- 2-Acyl-sn-glycero-3-phosphoethanolamine (n-C14:1) + Phosphatidylglycerol (ditetradec-7-enoyl, n-C14:1) -> Acyl phosphatidylglycerol (n-C14:1) + Sn-Glycero-3-phosphoethanolamine in the cytosol. Lysophospholipase L2 (acyltransferase, 2-acyl-glycerophosphoethanolamine, n-C14:1), encoded by pldB [KPN_04321].
- 2-Acyl-sn-glycero-3-phosphoglycerol (n-C14:1) + Phosphatidylglycerol (ditetradec-7-enoyl, n-C14:1) -> Acyl phosphatidylglycerol (n-C14:1) + Glycerophosphoglycerol in the cytosol. Lysophospholipase L2 (acyltransferase, 2-acyl-glycerophosphoglycerol, n-C14:1), encoded by pldB [KPN_04321].
- CDP-1,2-ditetradec-7-enoylglycerol + L-Serine -> CMP C9H12N3O8P + H+ + Phosphatidylserine (ditetradec-7-enoyl, n-C14:1) in the cytosol. Phosphatidylserine syntase (n-C14:1), encoded by pssA [KPN_02908].
- H+ + Phosphatidylserine (ditetradec-7-enoyl, n-C14:1) -> CO2 + Phosphatidylethanolamine (ditetradec-7-enoyl, n-C14:1) in the cytosol. Phosphatidylserine decarboxylase (n-C14:1), encoded by psd [KPN_04557].
- Glycerol 3-phosphate + Palmitoyl-ACP (n-C16:0ACP) -> 1-hexadecanoyl-sn-glycerol 3-phosphate + Acyl carrier protein in the cytosol. Glycerol-3-phosphate acyltransferase (C16:0) (EC 2.3.1.15), encoded by plsB [KPN_04429].
- 1-hexadecanoyl-sn-glycerol 3-phosphate + Palmitoyl-ACP (n-C16:0ACP) -> Acyl carrier protein + 1,2-dihexadecanoyl-sn-glycerol 3-phosphate in the cytosol. 1-hexadecanoyl-sn-glycerol 3-phosphate O-acyltransferase (n-C16:0) (EC 2.3.1.51), encoded by plsC [KPN_03436].
- CTP C9H12N3O14P3 + H+ + 1,2-dihexadecanoyl-sn-glycerol 3-phosphate -> CDP-1,2-dihexadecanoylglycerol + Diphosphate in the cytosol. CDP-diacylglycerol synthetase (n-C16:0) (EC 2.7.7.41), encoded by cdsA [KPN_00188].
- CDP-1,2-dihexadecanoylglycerol + H2O -> CMP C9H12N3O8P + 2 H+ + 1,2-dihexadecanoyl-sn-glycerol 3-phosphate in the cytosol. CDP-Diacylglycerol pyrophostatase (n-C16:0) (EC 3.6.1.26), encoded by cdh [KPN_04007].
- H2O + 1,2-dihexadecanoyl-sn-glycerol 3-phosphate -> 1,2-Diacyl-sn-glycerol (dihexadecanoyl, n-C16:0) + Phosphate in the cytosol. Phosphatidate phosphatase (n-C16:0) (EC 3.1.3.4), encoded by pgpB [KPN_01274].
- 1,2-Diacyl-sn-glycerol (dihexadecanoyl, n-C16:0) + ATP C10H12N5O13P3 -> ADP C10H12N5O10P2 + H+ + 1,2-dihexadecanoyl-sn-glycerol 3-phosphate in the cytosol. Diacylglycerol kinase (n-C16:0) (EC 2.7.1.107), encoded by dgkA [KPN_04430].
- CDP-1,2-dihexadecanoylglycerol + Glycerol 3-phosphate -> CMP C9H12N3O8P + H+ + Phosphatidylglycerophosphate (dihexadecanoyl, n-C16:0) in the cytosol. Phosphatidylglycerol synthase (n-C16:0) (EC 2.7.8.5), encoded by pgsA [KPN_02410].
- H2O + Phosphatidylglycerophosphate (dihexadecanoyl, n-C16:0) -> Phosphatidylglycerol (dihexadecanoyl, n-C16:0) + Phosphate in the cytosol. Phosphatidylglycerol phosphate phosphatase (n-C16:0) (EC 3.1.3.27), encoded by pgpB [KPN_01274] or pgpA [KPN_00370].
- 2-Acyl-sn-glycero-3-phosphoethanolamine (n-C16:0) + Phosphatidylglycerol (dihexadecanoyl, n-C16:0) -> Acyl phosphatidylglycerol (n-C16:0) + Sn-Glycero-3-phosphoethanolamine in the cytosol. Lysophospholipase L2 (acyltransferase, 2-acyl-glycerophosphoethanolamine, n-C16:0), encoded by pldB [KPN_04321].
- 2-Acyl-sn-glycero-3-phosphoglycerol (n-C16:0) + Phosphatidylglycerol (dihexadecanoyl, n-C16:0) -> Acyl phosphatidylglycerol (n-C16:0) + Glycerophosphoglycerol in the cytosol. Lysophospholipase L2 (acyltransferase, 2-acyl-glycerophosphoglycerol, n-C16:0), encoded by pldB [KPN_04321].
- CDP-1,2-dihexadecanoylglycerol + L-Serine -> CMP C9H12N3O8P + H+ + Phosphatidylserine (dihexadecanoyl, n-C16:0) in the cytosol. Phosphatidylserine syntase (n-C16:0) (EC 2.7.8.8), encoded by pssA [KPN_02908].
- H+ + Phosphatidylserine (dihexadecanoyl, n-C16:0) -> CO2 + Phosphatidylethanolamine (dihexadecanoyl, n-C16:0) in the cytosol. Phosphatidylserine decarboxylase (n-C16:0) (EC 4.1.1.65), encoded by psd [KPN_04557].
- Glycerol 3-phosphate + Cis-hexadec-9-enoyl-[acyl-carrier protein] (n-C16:1) -> 1-hexadec-9-enoyl-sn-glycerol 3-phosphate + Acyl carrier protein in the cytosol. Glycerol-3-phosphate acyltransferase (C16:1) (EC 2.3.1.15), encoded by plsB [KPN_04429].
- 1-hexadec-9-enoyl-sn-glycerol 3-phosphate + Cis-hexadec-9-enoyl-[acyl-carrier protein] (n-C16:1) -> Acyl carrier protein + 1,2-dihexadec-9-enoyl-sn-glycerol 3-phosphate in the cytosol. 1-hexadec-7-enoyl-sn-glycerol 3-phosphate O-acyltransferase (n-C16:1) (EC 2.3.1.51), encoded by plsC [KPN_03436].
- CTP C9H12N3O14P3 + H+ + 1,2-dihexadec-9-enoyl-sn-glycerol 3-phosphate -> CDP-1,2-dihexadec-9-enoylglycerol + Diphosphate in the cytosol. CDP-diacylglycerol synthetase (n-C16:1) (EC 2.7.7.41), encoded by cdsA [KPN_00188].
- CDP-1,2-dihexadec-9-enoylglycerol + H2O -> CMP C9H12N3O8P + 2 H+ + 1,2-dihexadec-9-enoyl-sn-glycerol 3-phosphate in the cytosol. CDP-Diacylglycerol pyrophostatase (n-C16:1) (EC 3.6.1.26), encoded by cdh [KPN_04007].
- H2O + 1,2-dihexadec-9-enoyl-sn-glycerol 3-phosphate -> 1,2-Diacyl-sn-glycerol (dihexadec-9-enoyl, n-C16:1) + Phosphate in the cytosol. Phosphatidate phosphatase (n-C16:1), encoded by pgpB [KPN_01274].
- 1,2-Diacyl-sn-glycerol (dihexadec-9-enoyl, n-C16:1) + ATP C10H12N5O13P3 -> ADP C10H12N5O10P2 + H+ + 1,2-dihexadec-9-enoyl-sn-glycerol 3-phosphate in the cytosol. Diacylglycerol kinase (n-C16:1), encoded by dgkA [KPN_04430].
- CDP-1,2-dihexadec-9-enoylglycerol + Glycerol 3-phosphate -> CMP C9H12N3O8P + H+ + Phosphatidylglycerophosphate (dihexadec-9-enoyl, n-C16:1) in the cytosol. Phosphatidylglycerol synthase (n-C16:1) (EC 2.7.8.5), encoded by pgsA [KPN_02410].
- H2O + Phosphatidylglycerophosphate (dihexadec-9-enoyl, n-C16:1) -> Phosphatidylglycerol (dihexadec-9-enoyl, n-C16:1) + Phosphate in the cytosol. Phosphatidylglycerol phosphate phosphatase (n-C16:1) (EC 3.1.3.27), encoded by pgpB [KPN_01274] or pgpA [KPN_00370].
- 2 S-Adenosyl-L-methionine + Phosphatidylglycerol (dihexadec-9-enoyl, n-C16:1) -> 2 S-Adenosyl-L-homocysteine + Cyclopropane phosphatidylglycerol (dihexadec-9,10-cyclo-anoyl, n-C16:0 cyclo) + 2 H+ in the cytosol. Cyclopropane fatty acid synthase (Phosphatidylglycerol, n-C16:0) (EC 2.1.1.79), encoded by cfa [KPN_01999].
- 2-Acyl-sn-glycero-3-phosphoethanolamine (n-C16:1) + Phosphatidylglycerol (dihexadec-9-enoyl, n-C16:1) -> Acyl phosphatidylglycerol (n-C16:1) + Sn-Glycero-3-phosphoethanolamine in the cytosol. Lysophospholipase L2 (acyltransferase, 2-acyl-glycerophosphoethanolamine, n-C16:1), encoded by pldB [KPN_04321].
- 2-Acyl-sn-glycero-3-phosphoglycerol (n-C16:1) + Phosphatidylglycerol (dihexadec-9-enoyl, n-C16:1) -> Acyl phosphatidylglycerol (n-C16:1) + Glycerophosphoglycerol in the cytosol. Lysophospholipase L2 (acyltransferase, 2-acyl-glycerophosphoglycerol, n-C16:1), encoded by pldB [KPN_04321].
- CDP-1,2-dihexadec-9-enoylglycerol + L-Serine -> CMP C9H12N3O8P + H+ + Phosphatidylserine (dihexadec-9-enoyl, n-C16:1) in the cytosol. Phosphatidylserine syntase (n-C16:1) (EC 2.7.8.8), encoded by pssA [KPN_02908].
- H+ + Phosphatidylserine (dihexadec-9-enoyl, n-C16:1) -> CO2 + Phosphatidylethanolamine (dihexadec-9enoyl, n-C16:1) in the cytosol. Phosphatidylserine decarboxylase (n-C16:1) (EC 4.1.1.65), encoded by psd [KPN_04557].
- 2 S-Adenosyl-L-methionine + Phosphatidylethanolamine (dihexadec-9enoyl, n-C16:1) -> 2 S-Adenosyl-L-homocysteine + Cyclopropane phosphatidylethanolamine (dihexadec-9,10-cyclo-anoyl, n-C16:0 cyclo) + 2 H+ in the cytosol. Cyclopropane fatty acid synthase (Phosphatidylethanolamine, n-C16:0) (EC 2.1.1.79), encoded by cfa [KPN_01999].
- Glycerol 3-phosphate + Octadecanoyl-ACP (n-C18:0ACP) -> 1-octadecanoyl-sn-glycerol 3-phosphate + Acyl carrier protein in the cytosol. Glycerol-3-phosphate acyltransferase (C18:0) (EC 2.3.1.15), encoded by plsB [KPN_04429].
- 1-octadecanoyl-sn-glycerol 3-phosphate + Octadecanoyl-ACP (n-C18:0ACP) -> Acyl carrier protein + 1,2-dioctadecanoyl-sn-glycerol 3-phosphate in the cytosol. 1-octadecanoyl-sn-glycerol 3-phosphate O-acyltransferase (n-C18:0) (EC 2.3.1.51), encoded by plsC [KPN_03436].
- CTP C9H12N3O14P3 + H+ + 1,2-dioctadecanoyl-sn-glycerol 3-phosphate -> CDP-1,2-dioctadecanoylglycerol + Diphosphate in the cytosol. CDP-diacylglycerol synthetase (n-C18:0) (EC 2.7.7.41), encoded by cdsA [KPN_00188].
- CDP-1,2-dioctadecanoylglycerol + H2O -> CMP C9H12N3O8P + 2 H+ + 1,2-dioctadecanoyl-sn-glycerol 3-phosphate in the cytosol. CDP-Diacylglycerol pyrophostatase (n-C18:0) (EC 3.6.1.26), encoded by cdh [KPN_04007].
- H2O + 1,2-dioctadecanoyl-sn-glycerol 3-phosphate -> 1,2-Diacyl-sn-glycerol (dioctadecanoyl, n-C18:0) + Phosphate in the cytosol. Phosphatidate phosphatase (n-C18:0), encoded by pgpB [KPN_01274].
- 1,2-Diacyl-sn-glycerol (dioctadecanoyl, n-C18:0) + ATP C10H12N5O13P3 -> ADP C10H12N5O10P2 + H+ + 1,2-dioctadecanoyl-sn-glycerol 3-phosphate in the cytosol. Diacylglycerol kinase (n-C18:0), encoded by dgkA [KPN_04430].
- CDP-1,2-dioctadecanoylglycerol + Glycerol 3-phosphate -> CMP C9H12N3O8P + H+ + Phosphatidylglycerophosphate (dioctadecanoyl, n-C18:0) in the cytosol. Phosphatidylglycerol synthase (n-C18:0) (EC 2.7.8.5), encoded by pgsA [KPN_02410].
- H2O + Phosphatidylglycerophosphate (dioctadecanoyl, n-C18:0) -> Phosphatidylglycerol (dioctadecanoyl, n-C18:0) + Phosphate in the cytosol. Phosphatidylglycerol phosphate phosphatase (n-C18:0) (EC 3.1.3.27), encoded by pgpA [KPN_00370] or pgpB [KPN_01274].
- 2-Acyl-sn-glycero-3-phosphoethanolamine (n-C18:0) + Phosphatidylglycerol (dioctadecanoyl, n-C18:0) -> Acyl phosphatidylglycerol (n-C18:0) + Sn-Glycero-3-phosphoethanolamine in the cytosol. Lysophospholipase L2 (acyltransferase, 2-acyl-glycerophosphoethanolamine, n-C18:0), encoded by pldB [KPN_04321].
- 2-Acyl-sn-glycero-3-phosphoglycerol (n-C18:0) + Phosphatidylglycerol (dioctadecanoyl, n-C18:0) -> Acyl phosphatidylglycerol (n-C18:0) + Glycerophosphoglycerol in the cytosol. Lysophospholipase L2 (acyltransferase, 2-acyl-glycerophosphoglycerol, n-C18:0), encoded by pldB [KPN_04321].
- CDP-1,2-dioctadecanoylglycerol + L-Serine -> CMP C9H12N3O8P + H+ + Phosphatidylserine (dioctadecanoyl, n-C18:0) in the cytosol. Phosphatidylserine syntase (n-C18:0) (EC 2.7.8.8), encoded by pssA [KPN_02908].
- H+ + Phosphatidylserine (dioctadecanoyl, n-C18:0) -> CO2 + Phosphatidylethanolamine (dioctadecanoyl, n-C18:0) in the cytosol. Phosphatidylserine decarboxylase (n-C18:0) (EC 4.1.1.65), encoded by psd [KPN_04557].
- Glycerol 3-phosphate + Cis-octadec-11-enoyl-[acyl-carrier protein] (n-C18:1) -> 1-octadec-11-enoyl-sn-glycerol 3-phosphate + Acyl carrier protein in the cytosol. Glycerol-3-phosphate acyltransferase (C18:1) (EC 2.3.1.15), encoded by plsB [KPN_04429].
- 1-octadec-11-enoyl-sn-glycerol 3-phosphate + Cis-octadec-11-enoyl-[acyl-carrier protein] (n-C18:1) -> Acyl carrier protein + 1,2-dioctadec-11-enoyl-sn-glycerol 3-phosphate in the cytosol. 1-octadec-7-enoyl-sn-glycerol 3-phosphate O-acyltransferase (n-C18:1) (EC 2.3.1.51), encoded by plsC [KPN_03436].
- CTP C9H12N3O14P3 + H+ + 1,2-dioctadec-11-enoyl-sn-glycerol 3-phosphate -> CDP-1,2-dioctadec-11-enoylglycerol + Diphosphate in the cytosol. CDP-diacylglycerol synthetase (n-C18:1) (EC 2.7.7.41), encoded by cdsA [KPN_00188].
- CDP-1,2-dioctadec-11-enoylglycerol + H2O -> CMP C9H12N3O8P + 2 H+ + 1,2-dioctadec-11-enoyl-sn-glycerol 3-phosphate in the cytosol. CDP-Diacylglycerol pyrophostatase (n-C18:1) (EC 3.6.1.26), encoded by cdh [KPN_04007].
- H2O + 1,2-dioctadec-11-enoyl-sn-glycerol 3-phosphate -> 1,2-Diacyl-sn-glycerol (dioctadec-11-enoyl, n-C18:1) + Phosphate in the cytosol. Phosphatidate phosphatase (n-C18:1), encoded by pgpB [KPN_01274].
- 1,2-Diacyl-sn-glycerol (dioctadec-11-enoyl, n-C18:1) + ATP C10H12N5O13P3 -> ADP C10H12N5O10P2 + H+ + 1,2-dioctadec-11-enoyl-sn-glycerol 3-phosphate in the cytosol. Diacylglycerol kinase (n-C18:1), encoded by dgkA [KPN_04430].
- CDP-1,2-dioctadec-11-enoylglycerol + Glycerol 3-phosphate -> CMP C9H12N3O8P + H+ + Phosphatidylglycerophosphate (dioctadec-11-enoyl, n-C18:1) in the cytosol. Phosphatidylglycerol synthase (n-C18:1) (EC 2.7.8.5), encoded by pgsA [KPN_02410].
- H2O + Phosphatidylglycerophosphate (dioctadec-11-enoyl, n-C18:1) -> Phosphatidylglycerol (dioctadec-11-enoyl, n-C18:1) + Phosphate in the cytosol. Phosphatidylglycerol phosphate phosphatase (n-C18:1) (EC 3.1.3.27), encoded by pgpB [KPN_01274] or pgpA [KPN_00370].
- 2 S-Adenosyl-L-methionine + Phosphatidylglycerol (dioctadec-11-enoyl, n-C18:1) -> 2 S-Adenosyl-L-homocysteine + Cyclopropane phosphatidylglycerol (dioctadec-11,12-cyclo-anoyl, n-C18:0 cyclo) + 2 H+ in the cytosol. Cyclopropane fatty acid synthase (Phosphatidylglycerol, n-C18:0) (EC 2.1.1.79), encoded by cfa [KPN_01999].
- 2-Acyl-sn-glycero-3-phosphoethanolamine (n-C18:1) + Phosphatidylglycerol (dioctadec-11-enoyl, n-C18:1) -> Acyl phosphatidylglycerol (n-C18:1) + Sn-Glycero-3-phosphoethanolamine in the cytosol. Lysophospholipase L2 (acyltransferase, 2-acyl-glycerophosphoethanolamine, n-C18:1), encoded by pldB [KPN_04321].
- 2-Acyl-sn-glycero-3-phosphoglycerol (n-C18:1) + Phosphatidylglycerol (dioctadec-11-enoyl, n-C18:1) -> Acyl phosphatidylglycerol (n-C18:1) + Glycerophosphoglycerol in the cytosol. Lysophospholipase L2 (acyltransferase, 2-acyl-glycerophosphoglycerol, n-C18:1), encoded by pldB [KPN_04321].
- CDP-1,2-dioctadec-11-enoylglycerol + L-Serine -> CMP C9H12N3O8P + H+ + Phosphatidylserine (dioctadec-11-enoyl, n-C18:1) in the cytosol. Phosphatidylserine syntase (n-C18:1) (EC 2.7.8.8), encoded by pssA [KPN_02908].
- H+ + Phosphatidylserine (dioctadec-11-enoyl, n-C18:1) -> CO2 + Phosphatidylethanolamine (dioctadec-11-enoyl, n-C18:1) in the cytosol. Phosphatidylserine decarboxylase (n-C18:1) (EC 4.1.1.65), encoded by psd [KPN_04557].
- 2 S-Adenosyl-L-methionine + Phosphatidylethanolamine (dioctadec-11-enoyl, n-C18:1) -> 2 S-Adenosyl-L-homocysteine + Cyclopropane phosphatidylethanolamine (dioctadec-11,12-cyclo-anoyl, n-C18:0 cyclo) + 2 H+ in the cytosol. Cyclopropane fatty acid synthase (Phosphatidylethanolamine, n-C18:0) (EC 2.1.1.79), encoded by cfa [KPN_01999].
- CDP-1,2-ditetradecanoylglycerol + L-Serine -> CMP C9H12N3O8P + H+ + Phosphatidylserine (ditetradecanoyl, n-C14:0) in the cytosol. Phosphatidylserine syntase (n-C14:0), encoded by pssA [KPN_02908].
- H+ + Phosphatidylserine (ditetradecanoyl, n-C14:0) -> CO2 + Phosphatidylethanolamine (ditetradecanoyl, n-C14:0) in the cytosol. Phosphatidylserine decarboxylase (n-C14:0), encoded by psd [KPN_04557].
- 2-Acyl-sn-glycero-3-phosphoglycerol (n-C12:0) + Phosphatidylglycerol (didodecanoyl, n-C12:0) -> Acyl phosphatidylglycerol (n-C12:0) + Glycerophosphoglycerol in the cytosol. Lysophospholipase L2 (acyltransferase, 2-acyl-glycerophosphoglycerol, n-C12:0), encoded by pldB [KPN_04321].
- CDP-1,2-didodecanoylglycerol + L-Serine -> CMP C9H12N3O8P + H+ + Phosphatidylserine (didodecanoyl, n-C12:0) in the cytosol. Phosphatidylserine syntase (n-C12:0) (EC 2.7.8.8), encoded by pssA [KPN_02908].
- H+ + Phosphatidylserine (didodecanoyl, n-C12:0) -> CO2 + Phosphatidylethanolamine (didodecanoyl, n-C12:0) in the cytosol. Phosphatidylserine decarboxylase (n-C12:0) (EC 4.1.1.65), encoded by psd [KPN_04557].
- Sn-Glycero-3-phosphocholine + H2O -> Choline C5H14NO + Glycerol 3-phosphate + H+ in the periplasm. Glycerophosphodiester phosphodiesterase (Glycerophosphocholine) (EC 3.1.4.46, 3.1.4.2), encoded by glpQ [KPN_02645].
- Glycerophosphoserine + H2O -> Glycerol 3-phosphate + H+ + L-Serine in the cytosol. Glycerophosphodiester phosphodiesterase (Glycerophosphoserine) (EC 3.1.4.46), encoded by ugpQ [KPN_03809].
- L-Serine + 5,6,7,8-Tetrahydrofolate <-> Glycine + H2O + 5,10-Methylenetetrahydrofolate in the cytosol. Glycine hydroxymethyltransferase, reversible (EC 2.1.2.1), encoded by glyA [KPN_02876].
- Glycerophosphoserine + H2O -> Glycerol 3-phosphate + H+ + L-Serine in the periplasm. Glycerophosphodiester phosphodiesterase (Glycerophosphoserine) (EC 3.1.4.46), encoded by glpQ [KPN_02645].
- Sn-Glycero-3-phospho-1-inositol + H2O -> Glycerol 3-phosphate + H+ + Myo-Inositol in the cytosol. Glycerophosphodiester phosphodiesterase (Glycerophosphoinositol) (EC 3.1.4.44), encoded by ugpQ [KPN_03809].
- Sn-Glycero-3-phospho-1-inositol + H2O -> Glycerol 3-phosphate + H+ + Myo-Inositol in the periplasm. Glycerophosphodiester phosphodiesterase (Glycerophosphoinositol) (EC 3.1.4.44), encoded by glpQ [KPN_02645].
- 2-dodecanoyl-sn-glycerol 3-phosphate + H2O -> Dodecanoate (n-C12:0) + Glycerol 3-phosphate + 2 H+ in the cytosol. Lysophospholipase L2 (2-acylglycerophosphotidate, n-C12:0) (EC 3.1.1.5), encoded by pldB [KPN_04321].
- 2-Acyl-sn-glycero-3-phosphoethanolamine (n-C12:0) + ATP C10H12N5O13P3 + Dodecanoate (n-C12:0) -> AMP C10H12N5O7P + Phosphatidylethanolamine (didodecanoyl, n-C12:0) + Diphosphate in the cytosol. 2-acyl-glycerophospho-ethanolamine acyltransferase (n-C12:0), encoded by aas [KPN_03245].
- 2-Acyl-sn-glycero-3-phosphoglycerol (n-C12:0) + ATP C10H12N5O13P3 + Dodecanoate (n-C12:0) -> AMP C10H12N5O7P + Phosphatidylglycerol (didodecanoyl, n-C12:0) + Diphosphate in the cytosol. 2-acyl-glycerophospho-glycerol acyltransferase (n-C12:0), encoded by aas [KPN_03245].
- 2-tetradecanoyl-sn-glycerol 3-phosphate + H2O -> Glycerol 3-phosphate + 2 H+ + Tetradecanoate (n-C14:0) in the cytosol. Lysophospholipase L2 (2-acylglycerophosphotidate, n-C14:0) (EC 3.1.1.5), encoded by pldB [KPN_04321].
- 2-Acyl-sn-glycero-3-phosphoethanolamine (n-C14:0) + ATP C10H12N5O13P3 + Tetradecanoate (n-C14:0) -> AMP C10H12N5O7P + Phosphatidylethanolamine (ditetradecanoyl, n-C14:0) + Diphosphate in the cytosol. 2-acyl-glycerophospho-ethanolamine acyltransferase (n-C14:0), encoded by aas [KPN_03245].
- 2-Acyl-sn-glycero-3-phosphoglycerol (n-C14:0) + ATP C10H12N5O13P3 + Tetradecanoate (n-C14:0) -> AMP C10H12N5O7P + Phosphatidylglycerol (ditetradecanoyl, n-C14:0) + Diphosphate in the cytosol. 2-acyl-glycerophospho-glycerol acyltransferase (n-C14:0), encoded by aas [KPN_03245].
- 2-tetradec-7-enoyl-sn-glycerol 3-phosphate + H2O -> Glycerol 3-phosphate + 2 H+ + Tetradecenoate (n-C14:1) in the cytosol. Lysophospholipase L2 (2-acylglycerophosphotidate, n-C14:1) (EC 3.1.1.5), encoded by pldB [KPN_04321].
- 2-Acyl-sn-glycero-3-phosphoethanolamine (n-C14:1) + ATP C10H12N5O13P3 + Tetradecenoate (n-C14:1) -> AMP C10H12N5O7P + Phosphatidylethanolamine (ditetradec-7-enoyl, n-C14:1) + Diphosphate in the cytosol. 2-acyl-glycerophospho-ethanolamine acyltransferase (n-C14:1), encoded by aas [KPN_03245].
- 2-Acyl-sn-glycero-3-phosphoglycerol (n-C14:1) + ATP C10H12N5O13P3 + Tetradecenoate (n-C14:1) -> AMP C10H12N5O7P + Phosphatidylglycerol (ditetradec-7-enoyl, n-C14:1) + Diphosphate in the cytosol. 2-acyl-glycerophospho-glycerol acyltransferase (n-C14:1), encoded by aas [KPN_03245].
- 2-hexadecanoyl-sn-glycerol 3-phosphate + H2O -> Glycerol 3-phosphate + 2 H+ + Hexadecanoate (n-C16:0) in the cytosol. Lysophospholipase L2 (2-acylglycerophosphotidate, n-C16:0) (EC 3.1.1.5), encoded by pldB [KPN_04321].
- 2-Acyl-sn-glycero-3-phosphoethanolamine (n-C16:0) + ATP C10H12N5O13P3 + Hexadecanoate (n-C16:0) -> AMP C10H12N5O7P + Phosphatidylethanolamine (dihexadecanoyl, n-C16:0) + Diphosphate in the cytosol. 2-acyl-glycerophospho-ethanolamine acyltransferase (n-C16:0) (EC 2.3.1.40), encoded by aas [KPN_03245].

Subsystem: Glycerophospholipid Metabolism